# biphenyl 2,3-dioxygenase subunit alpha
KEGG ortholog K08689
Symbol: bphAa, bphA1, bphA
EC: 1.14.12.18

Reactions catalysed
* 4-Chlorobiphenyl + Oxygen + NADH + H+ <=> cis-2,3-Dihydro-2,3-dihydroxy-4'-chlorobiphenyl + NAD+ (R05261)
* 4-Chlorobiphenyl + Oxygen + NADPH + H+ <=> cis-2,3-Dihydro-2,3-dihydroxy-4'-chlorobiphenyl + NADP+ (R05262)
* Biphenyl + Oxygen + NADH + H+ <=> cis-2,3-Dihydro-2,3-dihydroxybiphenyl + NAD+ (R05263)
* Biphenyl + Oxygen + NADPH + H+ <=> cis-2,3-Dihydro-2,3-dihydroxybiphenyl + NADP+ (R05264)
* 1,1-Dichloro-2,2-bis(4-chlorophenyl)ethylene + NADH + H+ + Oxygen <=> cis-3-[2,2-Dichloro-1-(4-chlorophenyl)vinyl]-6-chlorocyclohexa-3,5-diene-1,2-diol + NAD+ (R05475)

Pathways
* Dioxin degradation (map00621)
* Metabolic pathways (map01100)
* Microbial metabolism in diverse environments (map01120)
* Degradation of aromatic compounds (map01220)

Modules
* Biphenyl degradation, biphenyl => 2-oxopent-4-enoate + benzoate (M00543)

Functional classification
* Enzymes > 1. Oxidoreductases > 1.14  Acting on paired donors, with incorporation or reduction of molecular oxygen > 1.14.12  With NADH or NADPH as one donor, and incorporation of two atoms of oxygen into the other donor > 1.14.12.18  biphenyl 2,3-dioxygenase
* Dioxygenases [br01602.html] > Dioxygenases in aromatic ring cleavage

Cross-references
* COG: COG4638
* GO: 0018687

References
* Haddock JD and Gibson DT. Purification and characterization of the oxygenase component of biphenyl 2,3-dioxygenase from Pseudomonas sp. strain LB400. J Bacteriol 177:5834-9 (1995) PMID:7592331
* Vezina J et al. Family shuffling of soil DNA to change the regiospecificity of Burkholderia xenovorans LB400 biphenyl dioxygenase. J Bacteriol 189:779-88 (2007) doi:10.1128/JB.01267-06
